# AT2G38180, GDSL esterase/lipase (Arabidopsis thaliana)

Lipid-related gene in the LIPID MAPS Proteome Database (LMP010292). Gene ID 818396. UniProt O80443.

Synonyms: F16M14.11; F16M14_11
Alternate names: GDSL esterase/lipase
EC Number: 3.1.1.-
Similarity: Belongs to the 'GDSL' lipolytic enzyme family. {ECO:0000305}.
Subcellular Location: Secreted {ECO:0000305}.
GO function: hydrolase activity, acting on ester bonds (IEA)
GO process: lipid catabolic process (IEA)
GO component: extracellular region (IEA)
Domains: Lipase, GDSL